TreR - Vibrionales
Vibrionales, RegPrecise 3

Biological process: Trehalose utilization
Effector: Trehalose-6-phosphate
Regulator family: LacI
Regulator type: Transcription factor
Regulation mode: repressor
Genomes: Vibrio vulnificus CMCP6 (2 genes); Vibrio parahaemolyticus RIMD 2210633 (2 genes); Vibrio cholerae O1 biovar eltor str. N16961 (2 genes); Photobacterium profundum SS9 (2 genes); Vibrio salmonicida LFI1238 (2 genes); Vibrio shilonii AK1 (2 genes); Vibrio splendidus LGP32 (2 genes); Vibrio harveyi ATCC BAA-1116 (2 genes)
Most common sites: TAATGGGACTGTTCCCATTT, GAATGGGAATGTTCCCATTA, AAATGGGAATGTTCCCATTT, TAATGGGATTGTTCCCATTT, TTATGGGAATGTTCCCATTT, TATTGGGAATGTTCCCATTG

Regulated gene orthologs, most conserved first:
- treB (PTS system, trehalose-specific IIB component (EC 2.7.1.69) / PTS system, trehalose-specific IIC component (EC 2.7.1.69)): 8 of 8 genomes (VV1_0289, VP0710, VC0910, PBPRA1224, VSAL_II0577, VSAK1_10523, VS_2378, VIBHAR_01205)
- treC (Trehalose-6-phosphate hydrolase (EC 3.2.1.93)): 8 of 8 genomes (VV1_0288, VP0711, VC0911, PBPRA1225, VSAL_II0578, VSAK1_10518, VS_2377, VIBHAR_01206)
